A compound

Properties:
Formula: C20H20ClN3O3
Exact mass: 385.1193
Mol weight: 385.8441

Classification:
Animal drugs in Japan > 91  Agents affecting nervous system > 913  Antipyretics, analgesics and antiinflammatory > 9139  Other antipyretics, analgesics and antiinflammatory

This compound is Tepoxalin.
KEGG compound C18362

Comment:
Same as: D06075

Cross-references:
CAS: 103475-41-8
PubChem: 124489036
ChEBI: 76277
